# YrdX regulon

Organism: Rhizobium etli CFN 42
Source: RegPrecise 3
Regulator type: Transcription factor
Size: 1 genes in 1 operons
Method: comparative genomics reconstruction; positions are relative to the first gene's start codon

Regulated operons:
- COG5349. Sites: ATTGTATC-(3)-ATTGCATG at -66 (score 6.5); ATTGCATG-(14)-ATTGACTG at -55 (score 7.3). Genes: COG5349 (RHE_CH01276): conserved hypothetical protein in cyt c oxidase gene clusters.

Regulator family: GntR/MocR
Regulator locus tag: RHE_CH01275
Regulog: YrdX - Rhizobiales
